Left side:
- (2E,6E,10E,14E)-geranylfarnesyl diphosphate [all-trans-pentaprenyl diphosphate(3−)]: CHEBI:57907; formula C25H41O7P2, charge -3; SMILES CC(C)=CCC/C(C)=C/CC/C(C)=C/CC/C(C)=C/CC/C(C)=C/COP(=O)([O-])OP(=O)([O-])[O-]
Right side:
- preasperterpenoid A: CHEBI:167511; formula C25H40, charge 0; SMILES CC1=C2C[C@@]3(C)CC[C@]4(C)CC[C@H](C(C)C)[C@H]4[C@@H]3[C@H]3C[C@@]3(C)[C@@H]2CC1
- diphosphate [diphosphate(3−)]: CHEBI:33019; formula HO7P2, charge -3; SMILES O=P([O-])([O-])OP(=O)([O-])O
Reaction SMILES (left to right): CC(C)=CCC/C(C)=C/CC/C(C)=C/CC/C(C)=C/CC/C(C)=C/COP(=O)([O-])OP(=O)([O-])[O-]>>[H][C@]12C[C@@]1(C)[C@]1([H])CCC(C)=C1C[C@@]1(C)CC[C@]3(C)CC[C@H](C(C)C)[C@@]3([H])[C@@]12[H].O=P([O-])([O-])OP(=O)([O-])O
Status: approved, chemically balanced.

Enzymes curated in Swiss-Prot (2 proteins, 2 organisms):
- Talaromyces verruculosus (Penicillium verruculosum): PvPS, Preasperterpenoid A synthase PvPS (A0A2Z6AQX6; physiological direction left-to-right; experimental; PMID:28671289, PMID:32378547)
- Talaromyces wortmannii (Penicillium wortmannii): astC, Bifunctional sesterterpene synthase astC (A0A3Q9FFM1; physiological direction left-to-right; experimental; PMID:30548032)

Literature: PMID:30548032

These participants make up RHEA:66832: (2E,6E,10E,14E)-geranylfarnesyl diphosphate = preasperterpenoid A + diphosphate
